# ILV5, ketol-acid reductoisomerase (Saccharomyces cerevisiae S288c)

Lipid-related gene in the LIPID MAPS Proteome Database (LMP007486). Gene ID 851069. UniProt P06168.

Synonyms: -
EC Number: 1.1.1.86
Catalytic Activity: (2R,3R)-2,3-dihydroxy-3-methylpentanoate + NADP(+) = (S)-2-hydroxy-2-ethyl-3-oxobutanoate + NADPH.
Catalytic Activity: (R)-2,3-dihydroxy-3-methylbutanoate + NADP(+) = (S)-2-hydroxy-2-methyl-3-oxobutanoate + NADPH.
Cofactor: Name=Mg(2+); Xref=ChEBI:CHEBI:18420; Evidence={ECO:0000250}; Note=Binds 2 magnesium ions per subunit. {ECO:0000250};
Cofactor: Name=Mg(2+); Xref=ChEBI:CHEBI:18420; Evidence= ; Note=Binds 2 magnesium ions per subunit. ;
Pathway: Amino-acid biosynthesis; L-isoleucine biosynthesis; L- isoleucine from 2-oxobutanoate: step 2/4.
Pathway: Amino-acid biosynthesis; L-valine biosynthesis; L-valine from pyruvate: step 2/4.
Similarity: Belongs to the ketol-acid reductoisomerase family
Similarity: Belongs to the ketol-acid reductoisomerase family. {ECO:0000305}.
Subcellular Location: Mitochondrion.
KEGG pathways: 2-Oxocarboxylic acid metabolism; Biosynthesis of amino acids; Biosynthesis of secondary metabolites; Isoleucine biosynthesis, threonine => 2-oxobutanoate => isoleucine; Metabolic pathways; Pantothenate and CoA biosynthesis; Valine/isoleucine biosynthesis, pyruvate => valine / 2-oxobutanoate => isoleucine; Valine, leucine and isoleucine biosynthesis
BioCyc pathways: isoleucine biosynthesis; superpathway of leucine, valine, and isoleucine biosynthesis; valine biosynthesis
GO function: coenzyme binding (IEA); double-stranded DNA binding (IDA); ketol-acid reductoisomerase activity (IMP); metal ion binding (IEA)
GO process: branched-chain amino acid biosynthetic process (IMP); isoleucine biosynthetic process (IEA); mitochondrial genome maintenance (IMP); valine biosynthetic process (IEA)
GO component: mitochondrial nucleoid (IDA); mitochondrion (IDA)
Domains: 6-phosphogluconate dehydrogenase, C-terminal-like; AcH_isomrdctse; AcH_isomrdctse_C; Dehydrogenase, multihelical; IlvN; KetolA_reductoisomerase_fun